Candidate Homo sapiens genes, from OCR of the figure and alias matching: CP, SRC, JAK1, ILK, PTEN, PDK1, CRKL, RAF1, CTNNB1

Caption: Schematic representation of the signaling transduction throughout integrin engagement by Cp aged under oxidative conditions. Changes in molecule phosphorylation after 30 and 120 min of treatment with deamidated Cp suggest that early signal is addressed to gene activation, cell cycle induction, and MAPK signaling pathway activation, whereas late signal sustains actin cytoskeleton rearrangement, and cell cycle and proliferation arrest. The schematic evaluation is based on the results obtained by activation signal analysis performed with reverse phase protein arrays () and reports the rate of phosphorylation compared with control conditions consisting in cells treated with nonmodified Cp.
Paper: Oxidation-induced Structural Changes of Ceruloplasmin Foster NGR Motif Deamidation That Promotes Integrin Binding and Signaling. Marco Barbariga, et al. J Biol Chem. 2014 Feb 7;289(6):3736-3748. PMC3916571, F7
Pathway figure: The signaling transduction throughout integrin engagement by Cp aged under oxidative conditions
